ITGAM (Homo sapiens): relations recorded in Comparative Toxicogenomics Database
Pathway Commons computed the links between genes from records about chemicals. Many just mean that two genes share a chemical or a treatment in the cited papers.

ITGAM has its expression controlled by AKT1 [PMID 16617325]; ARHGDIB [PMID 36793247]; ATG5 [PMID 28130038]; CCL11; CSF3 [PMID 18055984, 27737899]; CXCL8; ICAM1 [PMID 18055984]; IDH1 [PMID 26951332]; IL32; KAT2B [PMID 28053092]; LAT2 [PMID 32587277]; NOG [PMID 27188386]; NPM1 [PMID 25242579]; PTGR1; PTK2 [PMID 16226872]; PTPN11 [PMID 32417439]; RARA [PMID 24819975]; STAT1 [PMID 23825585]; TGFB1 [PMID 15988048, 16242776]; TNF.
ITGAM has its state changed by ALOX5 [PMID 7473568, 9609743, 9742967, 15501964, 18096136, 20436887]; ALOX5AP [PMID 7473568, 9609743]; C5 [PMID 7473568, 10477617]; CD247 [PMID 18495781, 24792400]; CD28 [PMID 18495781, 24792400]; CD3D [PMID 18495781, 24792400]; CD3E [PMID 18495781, 24792400]; CD3G [PMID 18495781, 24792400]; CYP27B1 [PMID 16494812, 18495781, 21542014, 26704532]; FGF23 [PMID 15264182, 15917335, 16020653, 18495781]; GC [PMID 6894152, 18495781]; IL1B [PMID 7473568, 18759268]; LTA4H [PMID 2827578, 7473568, 17371808, 20840853]; PTH [PMID 15891005, 18495781]; TNF.
ITGAM is affected by (-)-demecolcine [PMID 23649840]; (S)-ropivacaine [PMID 9336308]; 17beta-estradiol [PMID 22217510]; 2,2',4,4',5,5'-hexachlorobiphenyl [PMID 26330309]; 2-(2-amino-3-methoxyphenyl)chromen-4-one [PMID 16617325, 18778786, 20226526, 23825585, 25758096]; 2-Hydroxy-6-(8,11,14-pentadecatrienyl)benzoic acid [PMID 24819975]; 3,3',5-triiodo-L-thyronine [PMID 11201846]; 3-methyladenine [PMID 20574048, 28130038, 29743969]; 3-phenoxybenzoic acid [PMID 29945211]; 5-aza-2'-deoxycytidine [PMID 15946563, 18460780, 18718068]; 9-cis-retinoic acid; Antimony trioxide [PMID 16112521]; Arsenic [PMID 25304211]; Arsenic Trioxide [PMID 10648417, 16174796, 16430862, 16468075, 20226526, 20609355 and 5 more]; Calcimycin [PMID 8094364, 18776917, 21331654]; Dasatinib [PMID 23825585]; FREE Fe [PMID 20368581]; Fulvic acid [PMID 21331654]; Ginkgoic acid [PMID 24819975]; Iron [PMID 20368581]; KT 5720 [PMID 21457779]; LY294002 [PMID 11980903, 16617325, 19176369]; N(alpha)-methyl-L-tryptophan [PMID 31054353]; N,N,N',N'-tetrakis(2-pyridylmethyl)ethylenediamine [PMID 20089671]; N-[2-(4-bromocinnamylamino)ethyl]isoquinoline-5-sulfonamide [PMID 21457779].
ITGAM is affected by N-acetyl-L-cysteine [PMID 29945211]; N-benzyloxycarbonyl-L-leucyl-L-leucyl-L-leucinal [PMID 20945414]; N-formyl-L-methionyl-L-leucyl-L-phenylalanine [PMID 10215738, 11116075, 15774851, 18500357, 21457779]; N-tosyl-L-phenylalanyl chloromethyl ketone [PMID 10739673]; PP2 [PMID 24953245]; Platelet Activating Factor [PMID 9762784, 11116075]; Resveratrol [PMID 18776917]; SB-202190 [PMID 11980903, 18778786]; Tanshinone I [PMID 16009009]; U0126 [PMID 11980903, 20868229, 23825585]; Vincristine [PMID 23649840]; Vitamin D metabolite [PMID 15964820, 20368581]; Y-27632 [PMID 32417439]; Zinc deficiency [PMID 20089671]; acetylleucyl-leucyl-norleucinal [PMID 20945414]; all-trans-4-oxoretinol [PMID 9581846]; all-trans-retinoic acid [PMID 7909661, 9112257, 10025910, 11504768, 12441127, 15159275 and 31 more]; anthra[1,9-cd]pyrazol-6(2H)-one [PMID 18778786]; apocynin [PMID 16357311]; aristolochic acid A [PMID 33212167]; atorvastatin [PMID 18333374]; auranofin [PMID 15159275]; benzo[a]pyrene [PMID 29524502]; cadmium atom [PMID 20868229, 35301059]; cadmium dichloride [PMID 9044050].
ITGAM is affected by calciol [PMID 15988048]; calcitriol [PMID 9112257, 11504768, 12441127, 14729647, 15489543, 18180267 and 5 more]; carnosic acid [PMID 11504768]; chloroquine [PMID 29743969]; cisplatin [PMID 27392435, 37769865]; citrate salt [PMID 8595612]; curcumin [PMID 9112257]; cypermethrin [PMID 29945211]; dexamethasone [PMID 7909661, 18776917]; diallyl disulfide [PMID 36793247]; dibenziodolium [PMID 16357311]; dimemorfan [PMID 18500357]; dimethyl sulfoxide [PMID 7909661, 15964820, 16617325, 22118543, 26330309]; disulfiram [PMID 32712770]; dorsomorphin [PMID 27188386]; entinostat [PMID 27188386]; ethyl methanesulfonate [PMID 23649840]; ethylenediaminetetraacetic acid [PMID 8595612]; everolimus [PMID 29743969]; fluorotelomer alcohol [PMID 30794351]; formaldehyde [PMID 23649840]; gefitinib [PMID 20226526]; glutathione [PMID 16357311]; heparin [PMID 8595612, 8993250]; hydralazine [PMID 17183730].
ITGAM is affected by hydrogen peroxide [PMID 19996592]; indometacin [PMID 11980903]; isoliquiritigenin [PMID 24369695]; isoprenaline [PMID 9762784]; kaempferol [PMID 28711657]; lactacystin [PMID 20945414]; leukotriene B4 [PMID 7473568]; lidocaine [PMID 9336308]; lipopolysaccharide [PMID 8566054, 12734376, 15328337, 17655881, 18639531, 19374788 and 7 more]; lithium chloride [PMID 29743969]; lithocholic acid [PMID 18180267]; methyl methanesulfonate [PMID 23649840]; nickel atom [PMID 25583101]; norethisterone acetate [PMID 22217510]; paracetamol [PMID 29067470]; paricalcitol [PMID 12618899]; parthenolide [PMID 20089671]; phenethyl caffeate [PMID 16766008]; phorbol 13-acetate 12-myristate [PMID 10739673, 11504768, 16430862, 16617325, 18500357, 19135038 and 7 more]; pinostrobin [PMID 37777166]; plaunotol [PMID 10215738]; poly(styrene) [PMID 19428933]; progesterone [PMID 21558462]; pyrithione [PMID 20089671]; quercetin [PMID 16389571].
ITGAM is affected by reparixin [PMID 15652230]; rolipram [PMID 21457779]; silicon dioxide [PMID 25895662]; sirolimus [PMID 20574048, 25758096]; sodium arsenite [PMID 29301061, 36209798]; sodium stibogluconate [PMID 12399974]; staurosporine [PMID 18500357]; succimer [PMID 26378955]; sulfasalazine [PMID 8094364]; sulforaphane [PMID 26833863]; tamibarotene [PMID 11201846, 15498508, 21393419, 27737899]; tetracycline [PMID 28882639]; theophylline [PMID 9762784]; trichostatin A [PMID 18718068]; urethane [PMID 28818685]; valproic acid [PMID 17183730]; xestospongin C [PMID 23395717]; zinc protoporphyrin [PMID 22118543]; zinc sulfate [PMID 32712770]; ziram [PMID 32712770].
ITGAM is in a complex with ITGB2 [PMID 8871662, 12297042, 14681455, 19693543]; MZF1.